THSD7B (thrombospondin, type I, domain containing 7B)
Signalling relations curated in SPIKE. Organism: Homo sapiens.

Interacts with: RANBP10 (Y2H) [PMID 12421765]